Type: synthetic organic

Targets:
1. NPFF1 receptor [NPFFR1] (antagonist; pKi 7.1; human; PMID 25268943)
2. NPFF2 receptor [NPFFR2] (antagonist; pKi 5.8; human; PMID 25268943)

Ligand: compound 46 [PMID: 25268943]